Regulon: GlnR regulon
Species: Lactococcus lactis subsp. cremoris SK11
Database: RegPrecise 3
Biological process: Nitrogen assimilation
Effector: Phosphorylated NtrB, signal histidine kinase
Regulator family: MerR
Regulator locus tag: LACR_2513
Regulog: GlnR - Streptococcaceae
Regulator type: Transcription factor
Regulation mode: repressor
Size: 6 genes in 3 operons
Method: comparative genomics reconstruction; positions are relative to the first gene's start codon

Regulated operons:
Operon glnP-glnQ
  Site: ATGTCATAAAACCTAACAT at -199 (score 6)
  glnP (LACR_1923): Glutamine ABC transporter, permease and substrate-binding protein
  glnQ (LACR_1924): Glutamine ABC transporter, ATP-binding protein
Operon glnR-glnA
  Site: ATGTGAGAAAATCTCACAT at -74 (score 5.6)
  glnR (LACR_2513): Nitrogen metabolism transcriptional regulator GlnR, MerR family
  glnA (LACR_2512): Glutamine synthetase type I (EC 6.3.1.2)
Operon nrgA-nrgB
  Sites: ATGTTATGTTATATAACAT at -138 (score 6); GTGTTATATTTTATGACAT at -85 (score 5.8)
  nrgA (LACR_1699): Ammonium transporter
  nrgB (LACR_1698): Nitrogen regulatory protein PII
